Pathway figure: Changes in glutamine metabolism and related signaling pathways in cancer
Paper: Metabolic reprogramming in cancer: signaling pathways and therapeutic targets. Shi Dong, et al. Mol Cancer. 2026;25(NA). PMC12967016, F2
Candidate Homo sapiens genes, from OCR of the figure and alias matching: SLC1A5, SLC38A1, SUCNR1, SLC7A11, SLC3A2, SIRT5, GLS, MYC, MTOR, GLUD1, GSS, GPT, GOT2, SOX12, UCP2, GOT1

Caption: Changes in glutamine metabolism and related signaling pathways in cancer. Exogenous glutamine can enter cancer cells through various transporter proteins (SLC1A5, SLC38A1, and SLC38A2). Through the actions of metabolic enzymes such as GLS and GLUD1, glutamine is converted into α-KG, which subsequently participates in the TCA cycle. On the one hand, the catabolic metabolism of glutamine in mitochondria results in the production of α-KG, which enters the TCA cycle and subsequently provides raw materials for the synthesis of fatty acids and amino acids; on the other hand, glutamate can be converted to serine, which can then be catalyzed by SHMT to produce glycine, which participates in GSH synthesis. In addition, glutamate produced by glutamate metabolism can be exchanged with extracellular cysteine via the xCT system, promoting GSH synthesis and defending against oxidative stress. SLC1A5, solute carrier family 1 member 5; GLS, glutaminase; GLUD1, glutamate dehydrogenase 1; IDH, isocitrate dehydrogenase; GOT2, glutamic-oxaloacetic transaminase 2; mTOR, mammalian target of rapamycin; SHMT, serine hydroxymethyltransferase; GSH, glutathione; PSAT, phosphoserine aminotransferase; GPT, glutamate pyruvate transaminase; PYCR, pyrroline-5-carpoxylate reductase; PRODH1, proline dehydrogenase 1; GSS, glutathione synthetase; GCL, glutamate cysteine ligase
